Type: protein
Organism: Homo sapiens

Curated causal relations that act on it:
- FBXO9 (F-box only protein 9) destabilizes [this protein] by binding.
  Evidence (PMID 23263282; Homo sapiens, HEK-293 cell): Here we report that Tel2 and [this protein] are targeted for degradation within mTORC1 by the SCFFbxo9 ubiquitin ligase to adjust mTOR signalling to growth factor availability. The interaction between Tel2/[this protein] and Fbxo9 identified by mass spectrometry suggests that SCFFbxo9 is probably the ubiquitin ligase that mediates degradation of both proteins.
- CSNK2A1 (Casein kinase II subunit alpha) down-regulates [this protein] by phosphorylation at Ser828 (DVADGNVsDFDNEEE).
  Evidence (PMID 23263282; Homo sapiens): Here we report that tel2 and [this protein] are targeted for degradation within mtorc1 by the scffbxo9 ubiquitin ligase to adjust mtor signalling to growth factor availability. This process is primed by ck2, which translocates to the cytoplasm to mediate mtorc1-specific phosphorylation of tel2/[this protein]
- Cullin 1-RBX1-Skp1 (complex: RBX1, SKP1, CUL1) destabilizes [this protein] by polyubiquitination.
  Evidence (PMID 23263282; Homo sapiens, HEK-293 cell): Here we report that Tel2 and [this protein] are targeted for degradation within mTORC1 by the SCFFbxo9 ubiquitin ligase to adjust mTOR signalling to growth factor availability. The interaction between Tel2/[this protein] and Fbxo9 identified by mass spectrometry suggests that SCFFbxo9 is probably the ubiquitin ligase that mediates degradation of both proteins.

Regulated entity: TTI1
Identifier: O43156
Protein name: TELO2-interacting protein 1 homolog